RHEA:32111: trans-resveratrol + S-adenosyl-L-methionine = 3-methoxy-4',5-dihydroxy-trans-stilbene + S-adenosyl-L-homocysteine + H(+)

Left side:
- trans-resveratrol: CHEBI:45713; formula C14H12O3, charge 0; SMILES Oc1ccc(/C=C/c2cc(O)cc(O)c2)cc1
- S-adenosyl-L-methionine [S-adenosyl-L-methionine zwitterion]: CHEBI:59789; formula C15H23N6O5S, charge 1; SMILES C[S+](CC[C@H]([NH3+])C(=O)[O-])C[C@H]1O[C@@H](n2cnc3c(N)ncnc32)[C@H](O)[C@@H]1O
Right side:
- 3-methoxy-4',5-dihydroxy-trans-stilbene: CHEBI:63672; formula C15H14O3, charge 0; SMILES COc1cc(O)cc(/C=C/c2ccc(O)cc2)c1
- S-adenosyl-L-homocysteine [S-adenosyl-L-homocysteine zwitterion]: CHEBI:57856; formula C14H20N6O5S, charge 0; SMILES Nc1ncnc2c1ncn2[C@@H]1O[C@H](CSCC[C@H]([NH3+])C(=O)[O-])[C@@H](O)[C@H]1O
- H(+) [hydron]: CHEBI:15378; formula H, charge 1; SMILES [H+]
Reaction SMILES (left to right): OC1=CC=C(/C=C/C2=CC(O)=CC(O)=C2)C=C1.C[S+](CC[C@H]([NH3+])C(=O)[O-])C[C@H]1O[C@@H](N2C=NC3=C2N=CN=C3N)[C@H](O)[C@@H]1O>>COC1=CC(O)=CC(/C=C/C2=CC=C(O)C=C2)=C1.NC1=NC=NC2=C1N=CN2[C@@H]1O[C@H](CSCC[C@H]([NH3+])C(=O)[O-])[C@@H](O)[C@H]1O.[H+]
Status: approved, chemically balanced.
Cross-references: MetaCyc RXN-11895; KEGG R09870
Comment: RHEA:32111 part of RHEA:32103

Enzymes curated in Swiss-Prot (1 proteins, 1 organisms):
- Humulus lupulus (European hop): OMT2, Xanthohumol 4-O-methyltransferase (B0ZB56; physiological direction left-to-right; experimental; PMID:18223037)

Literature: PMID:18799660
